Organism: Pseudomonas aeruginosa PAO1
Location: Cytoplasmic
General function: DNA metabolic process, DNA repair
Specific function: nuclease activity, DNA binding, endonuclease activity, exodeoxyribonuclease III activity

Reactions:
(deoxynucleotides)(n) + H2O => (deoxynucleotides)(n-1) + a nucleoside 5'-monophosphate

Gene Ontology:
Component: intracellular
Function: nuclease activity; DNA binding; endonuclease activity; exodeoxyribonuclease III activity
Process: DNA metabolic process; DNA repair

Protein: exodeoxyribonuclease III exonuclease III (xthA, PA2545)